MNXR151234: all-trans-retinyl ester isomerohydrolase (palmitate-utilizing)

Reaction: hexadecanoate + 11-cis-retinol + H(+) = all-trans-retinyl hexadecanoate + H2O
Mass and charge balanced.
Compounds:
- hexadecanoate (MNXM108; chebi:7896), C16H31O2, charge -1, SMILES CCCCCCCCCCCCCCCC(=O)[O-]
- 11-cis-retinol (MNXM1363772; chebi:16302), C20H30O, charge 0, SMILES CC1=C(/C=C/C(C)=C/C=C\C(C)=C\CO)C(C)(C)CCC1
- H(+) (MNXM1; mnx:PROTON), H, charge 1, SMILES [H+]
- all-trans-retinyl hexadecanoate (MNXM1137721; chebi:17616), C36H60O2, charge 0, SMILES CCCCCCCCCCCCCCCC(=O)OC/C=C(C)/C=C/C=C(C)/C=C/C1=C(C)CCCC1(C)C
- H2O (WATER; mnx:WATER), H2O, charge 0, SMILES [H]O[H]
EC numbers: 3.1.1.64 (retinoid isomerohydrolase)

The same reaction in each source database:
- MetaCyc RXN-14038: all-trans-retinyl palmitate + H2O => 11-cis-retinol + palmitate + H+
- Rhea 31775: all-trans-retinyl hexadecanoate + H2O = 11-cis-retinol + hexadecanoate + H(+)
- SABIO-RK 13826: H2O + All-trans-Retinyl palmitate = Palmitate + 11-cis-Retinol
- ModelSEED rxn35465 (all-trans-retinyl ester isomerohydrolase (palmitate-utilizing); R_RETPALMIH): H2O + Retinol palmitate = H+ + Palmitate + 11-cis-Retinol
